7-ketocholesterol
Sus scrofa, Comparative Toxicogenomics Database, MeSH C003001

Interactions in context:
- 7-ketocholesterol inhibits the reaction [[Benzo(a)pyrene co-treated with 9,10-Dimethyl-1,2-benzanthracene] results in increased expression of CYP1A1 protein] (PMID 11042205)
